Conditioned media from mouse osteosarcoma cells promote MC3T3-E1 cell proliferation using JAKs and PI3-K/Akt signal crosstalk
Conditioned media from mouse osteosarcoma cells promote MC3T3-E1 cell proliferation using JAKs and PI3-K/Akt signal crosstalk. Kanji MORI, et al. Cancer Sci. ;99(11):10.1111/j.1349-7006.2008.00919.x. PMC3857640, Figure 5

MOS-J/POS-1 conditioned media (CMs) induced novel JAKs (JAK1 and JAK2) and PI3-K/Akt signal crosstalk in osteoblastic cells. The pre-osteoblast pro-proliferating signal induced by MOS-J/POS-1 CMs was transmitted via JAKs/PI3-K/Akt/mTOR pathway. “Soluble factor(s)”: Pro-proliferating factor(s) of pre-osteoblast cell produced by osteosarcoma cells. Solid line arrow: The responsible signaling pathway for pre-osteoblast proliferation induced by MOS-J/POS-1 CMs. Dotted line arrow: MOS-J/POS-1 CMs-induced but non-responsible signaling pathway for pre-osteoblast proliferation.

Automatic matches of the figure's words to Homo sapiens gene names (unchecked): JAK3, JAK2, STAT3
